A KEGG ortholog group

## Functional classification
  KEGG Orthology (KO) > Brite Hierarchies > Protein families: genetic information processing > Ribosome biogenesis
  KEGG Orthology (KO) > Brite Hierarchies > RNA family > Non-coding RNAs
  Ribosome biogenesis > Related small nucleolar RNAs > Box C/D snoRNAs > SnoRNAs act as guides for 2'-O-ribose methylation
  Non-coding RNAs > Small nucleolar RNA

This ortholog is small nucleolar RNA SNR68.
KEGG ortholog K14894
Symbol: SNR68

## Genes in model organisms
  Saccharomyces cerevisiae (budding yeast): SNR68
  Arabidopsis thaliana (thale cress): AT3G04985

## References
  Esguerra J et al. Functional importance of individual rRNA 2'-O-ribose methylations revealed by high-resolution phenotyping. RNA 14:649-56 (2008) doi:10.1261/rna.845808
